Organism: Homo sapiens

Regulation collected from pathway and interaction resources:
1. TYK2 (Non-receptor tyrosine-protein kinase TYK2) activates [this gene product] [Cui2007, HINT, HPRD, IntAct, Kinexus, Macrophage, PhosphoPoint, REACH, Reactome, SIGNOR, Sparser, Wang; PMID 32953130, 34521819, 8605877, 8197134, 1638633, 18989459, 20159032, 21949722, 21994561, 23223197, 31876380, 27782195, 10022928, 10542297, 10982844, 11694501, 12040185, 15312780, 15449939, 16171819, 16987978, 17351669, 17969444, 18508557, 18988627, 23331499, 24243840, 29145629, 7526154, 8232552, 8605876, 8621447, 8702790, 8943354, 9334213]
2. JAK1 (Tyrosine-protein kinase JAK1) activates [this gene product] [Cui2007, HPRD, HPRD-phos, KEGG, KEGG-MEDICUS, Kinexus, PhosphoPoint, PhosphoSite, REACH, Reactome, SIGNOR, Sparser, Wang, iPTMnet, phosphoELM; PMID 9020188, 7532278, 8197134, 20159032, 25386349, 31876380, 10022928, 10542297, 10982844, 12040185, 16987978, 18508557, 18988627, 23331499, 24243840, 29145629, 8232552, 8605876]
3. IRF9 (Interferon regulatory factor 9) activates [this gene product] [HINT, HPRD, InnateDB, IntAct, Lit-BM-17, MPPI, Macrophage, SIGNOR, Wang; PMID 15978943, 16195385, 17923090, 21903422, 33961781, 8943351, 9242679, 21178011, 21268015, 24065129]
4. CREBBP (Histone lysine acetyltransferase CREBBP) activates [this gene product] [BioGRID, HINT, HPRD, Lit-BM-17, SIGNOR, Wang, iPTMnet; PMID 28707474, 33961781, 8848048, 10464260, 17923090]
5. IFNAR2 (Interferon alpha/beta receptor 2) activates [this gene product] [HINT, HPRD, InnateDB, IntAct, Wang; PMID 11786546, 12220192, 17923090, 9121453, 18456457]
6. JAK3 (Tyrosine-protein kinase JAK3) activates [this gene product] [KEGG-MEDICUS, TCRcuration, Wang; PMID 11406370, 12495636, 23109003]
7. USP18 (Ubl carboxyl-terminal hydrolase 18) inhibits [this gene product] [BioGRID, HINT, KEGG-MEDICUS; PMID 36646704, 36753016, 28165510]
8. CUL1+FBXW7+SKP1 complex inhibits [this gene product] [SIGNOR; PMID 31843895]
9. CXCR4 (C-X-C chemokine receptor type 4) activates [this gene product] [HPRD, Wang; PMID 10506573]
10. DCST1 (E3 ubiquitin-protein ligase DCST1) inhibits [this gene product] [SIGNOR; PMID 27782195]
11. GSK3A (Glycogen synthase kinase-3 alpha) inhibits [this gene product] [PhosphoSite, SIGNOR; PMID 31843895]
12. GSK3B (Glycogen synthase kinase-3 beta) inhibits [this gene product] [PhosphoSite, SIGNOR; PMID 31843895]
13. IFNB1 (Interferon beta) activates [this gene product] [Sparser, Wang; PMID 24498542]
14. IKBKE (Inhibitor of nuclear factor kappa-B kinase subunit epsilon) acts on [this gene product] [PhosphoSite; PMID 32759968]
15. JAK2 (Tyrosine-protein kinase JAK2) activates [this gene product] [HPRD, KEGG-MEDICUS, PhosphoPoint, Wang; PMID 7746328]
16. MED14 (Mediator of RNA polymerase II transcription subunit 14) activates [this gene product] [HPRD, InnateDB, SPIKE; PMID 12509459]
17. PTPRG (Receptor-type tyrosine-protein phosphatase gamma) activates [this gene product] [SIGNOR; PMID 25624455]
18. ZNF804A (Zinc finger protein 804A) activates [this gene product] [SIGNOR; PMID 34364876]
19. Signalling regulators without a cited paper, each inhibits [this gene product]: CISH, PIAS1, PIAS2, PIAS3, PIAS4 [Wang]
20. Signalling regulators without a cited paper, each activates [this gene product]: CXCL12, EBI3, IFNA1, IL27, IL27RA, IL6ST, PLAU, STAT4 [Wang]; FYN, MAPK1 [Cui2007, Wang]; LCK [HPRD, PhosphoSite, Wang, iPTMnet, phosphoELM]
21. Signalling regulators without a cited paper, each acts on [this gene product]: TBK1 [PhosphoSite]
22. STAT1 (Signal transducer and activator of transcription 1-alpha/beta) induces transcription of [this gene product] [ARACNe-GTEx, DoRothEA-A, ENCODE-proximal, PAZAR, TRRUST, DoRothEA confidence A; PMID 16918696, 19122651]
23. AR (Androgen receptor) regulates transcription of [this gene product] [HTRIdb; PMID 20610535]
24. BRCA1 (Breast cancer type 1 susceptibility protein) induces transcription of [this gene product] [TRRUST; PMID 17374731]
25. E2F4 (Transcription factor E2F4) regulates transcription of [this gene product] [HTRIdb; PMID 17531812]
26. Phosphorylation at Ser381 by GSK3A [PhosphoSite, SIGNOR; PMID 31843895]; GSK3B [PhosphoSite, SIGNOR; PMID 31843895]
27. Phosphorylation at Thr385 by GSK3A [PhosphoSite, SIGNOR; PMID 31843895]; GSK3B [PhosphoSite, SIGNOR; PMID 31843895]
28. Acetylation at Lys390 by CREBBP [SIGNOR; PMID 17923090]
29. Phosphorylation at Ser393 by GSK3A [PhosphoSite, SIGNOR; PMID 31843895]; GSK3B [PhosphoSite, SIGNOR; PMID 31843895]
30. Phosphorylation at Thr404 by TBK1 [PhosphoSite]; IKBKE [PhosphoSite]
31. Dephosphorylation at Tyr690 by PTPRG [SIGNOR; PMID 25624455]
32. Phosphorylation at Tyr690 by TYK2 [KEA, REACH, Sparser; PMID 8197134, 18989459, 20159032, 21949722, 21994561, 23223197, 31876380]; JAK1 [HPRD, KEA, PhosphoSite, REACH, SIGNOR, Sparser, phosphoELM; PMID 9020188, 7532278, 8197134, 20159032, 25386349, 31876380]; PTPRG [SIGNOR; PMID 25624455]; LCK [HPRD, PhosphoSite, phosphoELM]
33. Binding partners, no direction known: EGFR [HINT, Lit-BM-17; PMID 24658140, 25402006]; EP300 [BioGRID, HINT, InnateDB, Wang; PMID 18678383, 10464260, 15154850]; HDAC1 [HPRD, InnateDB; PMID 14645718]; IFNAR1 [BioGRID, HINT, HPRD, InnateDB, IntAct, Lit-BM-17, Macrophage, Wang; PMID 7559568, 8605876, 12220192, 9121453, 9677371, 11786546, 15356134]; STAT6 [HINT, HPRD, InnateDB; PMID 10490982, 21268015]

Intercellular roles and location: intracellular
NetPath pathways: Epidermal growth factor receptor (EGFR)
SignaLink pathways: JAK/STAT; T-cell receptor; WNT

Target: STAT2
Identifier: P52630
Protein name: Signal transducer and activator of transcription 2